tnfr2 signaling pathway

Organism: Homo sapiens
Source: BioCarta (as imported by the Pathway Interaction Database) tnfr2pathway

Outcomes:
- protein ubiquitination: inhibitors (-): TNFAIP3
- protein ubiquitination: positive regulators: NF-kappa-B activators {active}

Steps (the source gives no order; links and order are inferred where one step's product is used by another):

(1) Complex assembly
Inputs: TNF R2/RIP/TRAF1/TRAF2/TRAF3/I-TRAF + TNF-beta (LTA) [extracellular region]
Outputs: TNF-beta/TNF R2/RIP/TRAF1/TRAF2/TRAF3/I-TRAF
Where:
  TNF R2/RIP/TRAF1/TRAF2/TRAF3/I-TRAF = complex of TRAF3, RIP (RIPK1), TRAF1, TNF receptor superfamily member 1B (TNFRSF1B), TRAF2, I-TRAF (TANK)
  TNF-beta/TNF R2/RIP/TRAF1/TRAF2/TRAF3/I-TRAF = complex of TRAF3, TNF-beta (LTA), RIP (RIPK1), TRAF1, TNF receptor superfamily member 1B (TNFRSF1B), TRAF2, I-TRAF (TANK)
Next: step 2, step 4

(2)
Inputs: MEKK1 (MAP3K1)
Outputs: MEKK1 (MAP3K1) {active}
Enzyme or catalyst: TNF-beta/TNF R2/RIP/TRAF1/TRAF2/TRAF3/I-TRAF
Next: step 3, protein ubiquitination

(3)
Inputs: NF-kappa-B activators
Outputs: NF-kappa-B activators {active}
Enzyme or catalyst: MEKK1 (MAP3K1) {active}
Next: protein ubiquitination

(4)
Inputs: MAP3K14
Outputs: MAP3K14 {active}
Enzyme or catalyst: TNF-beta/TNF R2/RIP/TRAF1/TRAF2/TRAF3/I-TRAF
Next: step 5

(5)
Inputs: NF-kappa-B activators
Outputs: NF-kappa-B activators {active}
Enzyme or catalyst: MAP3K14 {active}
Next: protein ubiquitination

Genes (10): LTA, MAP3K1, MAP3K14, RIPK1, TANK, TNFAIP3, TNFRSF1B, TRAF1, TRAF2, TRAF3